Pathway figure: Adverse outcome pathway networks describing perturbation via the nicotinic acetylcholine receptor (nAChR) (A) and including additional stressors (B) from the putative AOPs illustrated in
Paper: Weight of evidence evaluation of a network of adverse outcome pathways linking activation of the nicotinic acetylcholine receptor in honey bees to colony death. Carlie A. LaLone, et al. Sci Total Environ. 2017 Apr 15;584-585:751-775. PMC6156782, F4

Caption: Adverse outcome pathway networks describing perturbation via the nicotinic acetylcholine receptor (nAChR) (A) and including additional stressors (B) from the putative AOPs illustrated in . Green box represents the defined molecular initiating event. Yellow boxes represent defined key events. Orange boxes represent other chemical and non-chemical stressors, and red box indicates the adverse outcome of regulatory concern.
